Reduction, Ionotropic GABA receptor chloride channel conductance leads to Reduction, Neuronal synaptic inhibition
Key event relationship 667, AOP-Wiki
Upstream event: Reduction, Ionotropic GABA receptor chloride channel conductance
Downstream event: Reduction, Neuronal synaptic inhibition

Taxa (evidence): rat (high), guinea pig (high)

Part of:
- Binding to the picrotoxin site of ionotropic GABA receptors leading to epileptic seizures in adult brain (AOP 10)

Description:
A decline in conductance through chloride channels in iGABARs causes a reduction in GABA-mediated inhibition of neuronal synaptic signaling, which is reflected as decreased frequency and amplitude of iGABAR-mediated spontaneous inhibitory postsynaptic currents or abolishment of GABA-induced firing action (Newland and Cull-Candy 1992). For instance, whole-cell in vitro recordings in the rat basolateral amygdala (BLA) showed that RDX reduces the frequency and amplitude of GABAA receptor mediated spontaneous inhibitory postsynaptic currents (sIPSCs) and the amplitude of GABA-evoked postsynaptic currents, whereas in extracellular field recordings from the BLA, RDX induced prolonged, seizure-like neuronal discharges (Williams et al. 2011). These pieces of cellular level evidence support that binding to the GABAA receptor convulsant site is the primary mechanism of seizure induction by RDX and that the key event of reduction of GABAergic inhibitory transmission in the amygdala is involved in the generation of RDX-induced seizures.

Biological plausibility:
Chloride channels play an important role in regulating neuronal excitability, especially in the context of fast synaptic inhibition mediated by GABAA receptors. But in order for chloride channels to reduce excitability, chloride driving force must be maintained to keep a dynamic balancing of chloride influx and efflux, which also involves a variety of other ion species (Prescott 2014). If chloride regulation is compromised, the efficacy of fast synaptic inhibition can be compromised with adverse effects such as reduced neuronal inhibition.

Empirical evidence:
The GABAA receptor is part of a larger GABA/drug receptor-Cl− ion channel macromolecular complex. An integral part of this complex is the Cl− channel. The binding sites localized in or near the Cl− channel for GABA, benzodiazepines, barbiturates, picrotoxin and anesthetic steroids modulate receptor response to GABA stimulation. The GABA-binding site is directly responsible for opening the Cl− channel. Electrophysiological studies of the GABAA-receptor complex indicate that it mediates an increase in membrane conductance with an equilibrium potential near the resting level of −70 mV. This conductance increase is often accompanied by a membrane hyperpolarization, resulting in an increase in the firing threshold and, consequently, a reduction in the probability of action potential initiation, causing neuronal inhibition (Olsen and DeLorey 1999). This reduction in membrane resistance is accomplished by the GABA-dependent facilitation of Cl− ion influx through a receptor-associated channel.
Channel blockers, such as the convulsant compound picrotoxin, cause a decrease in mean channel open time. Picrotoxin acts on the gating process of the GABAA receptor channel and works by preferentially shifting opening channels to the briefest open state (1 msec). Experimental convulsants like pentylenetetrazol and the cage convulsant t-butyl bicyclophosphorothionate (TBPS) act in a manner similar to picrotoxin, preventing Cl− channel permeability (Macdonald and Olsen 1994).

Uncertainties and inconsistencies:
As a heteropentameric receptor, the iGABAR consists of five protein subunits arranged around a central pore to form an ion channel through the membrane. The subunits are drawn from a pool of 19 distinct gene products, including six alpha, three beta, and three gamma subunits. The high diversity of subunit genes, in combination with alternative splicing and editing, leads to an enormous variety and, consequently, variability in function and sensitivity. This constitutes the main source of uncertainties.

Quantitative understanding:
Is it known how much change in the first event is needed to impact the second? Yes, but very few studies reported changes in both events. One examples is Williams et al. (2011), where whole-cell in vitro recordings in the rat basolateral amygdala (BLA) showed that RDX reduced the frequency and amplitude of spontaneous GABAA receptor–mediated inhibitory postsynaptic currents and the amplitude of GABA-evoked postsynaptic currents, whereas in extracellular field recordings from the BLA, RDX induced prolonged, seizure-like neuronal discharge.
Are there known modulators of the response-response relationships? There is no known modulator that acts in between chloride channel conductance decrease and neuronal inhibition reduction, even though there are many other players such as potassium-chloride cotransporters and sodium-potassium-chloride cotransporters that may affect chloride flux/homeostasis and electrochemical gradient (Prescott 2014), leading to changes in postsynpatic neuronal inhibition.
Are there models or extrapolation approaches that help describe those relationships? No.

Taxonomic applicability:
iGABARs and synaptic neurons are present in animals throughout the animal kingdom, therefore this event is applicable to a wide range of species from earthworm to humans. This relationship has been shown directly in rats (Williams et al. 2011) and guinea pig (Juarez et al. 2013).

References:
Juarez E H, Ochoa-Cortes F, Miranda-Morales M, Espinosa-Luna R, Montano L M, Barajas-Lopez C. Selectivity of antagonists for the Cys-loop native receptors for ACh, 5-HT and GABA in guinea-pig myenteric neurons. Auton Autacoid Pharmacol 2013; 34(1-2):1-8.
Macdonald R L, Olsen R W. GABAA receptor channels. Annu. Rev. Neurosci. 1994;17:569–602.
Newland C F, Cull-Candy S G. On the mechanism of action of picrotoxin on GABA receptor channels in dissociated sympathetic neurones of the rat. J Physiol 1992; 447: 191–213.
Olsen R W, DeLorey T M. Chapter 16. GABA and Glycine: GABA Receptor Physiology and Pharmacology. In: Siegel GJ, Agranoff BW, Albers RW, et al. (Eds), Basic Neurochemistry: Molecular, Cellular and Medical Aspects (6th edition), Philadelphia: Lippincott-Raven; 1999.
Prescott S A. Chloride channels. In: Jaeger D and Jung R (Eds.), Encyclopedia of Computational Neuroscience, Springer, New York, 2014. pp.1-4.
Williams L R, Aroniadou-Anderjaska V, Qashu F, Finne H, Pidoplichko V, Bannon D I et al. RDX binds to the GABA(A) receptor-convulsant site and blocks GABA(A) receptor-mediated currents in the amygdala: a mechanism for RDX-induced seizures. Environ Health Perspect 2011; 119(3):357-363.